Pathway: triacylglycerol biosynthesis
Organism: Gallus gallus (Chicken)

Class: Glycerolipid metabolism

Member: Glycerol-3-phosphate acyltransferase 3, gene GPAT3, UniProt Q5ZLL8, EC 2.3.1.15, 2.3.1.51
  sn-glycerol 3-phosphate + an acyl-CoA => a 1-acyl-sn-glycero-3-phosphate + CoA [RHEA:15325]
  a 1-acyl-sn-glycero-3-phosphate + an acyl-CoA => a 1,2-diacyl-sn-glycero-3-phosphate + CoA [RHEA:19709]
  dodecanoyl-CoA + sn-glycerol 3-phosphate => 1-dodecanoyl-sn-glycerol 3-phosphate + CoA [RHEA:35727]
  sn-glycerol 3-phosphate + hexadecanoyl-CoA => 1-hexadecanoyl-sn-glycero-3-phosphate + CoA [RHEA:35723]
  sn-glycerol 3-phosphate + (9Z)-octadecenoyl-CoA => 1-(9Z-octadecenoyl)-sn-glycero-3-phosphate + CoA [RHEA:37199]
  (9Z,12Z)-octadecadienoyl-CoA + sn-glycerol 3-phosphate => 1-(9Z,12Z)-octadecadienoyl-sn-glycero-3-phosphate + CoA [RHEA:37203]
  1-tetradecanoyl-sn-glycerol 3-phosphate + (9Z)-octadecenoyl-CoA => 1-tetradecanoyl-2-(9Z)-octadecenoyl-sn-glycero-3-phosphate + CoA [RHEA:37187]
  1-hexadecanoyl-sn-glycero-3-phosphate + (9Z)-octadecenoyl-CoA => 1-hexadecanoyl-2-(9Z-octadecenoyl)-sn-glycero-3-phosphate + CoA [RHEA:33187]
  1-(9Z-octadecenoyl)-sn-glycero-3-phosphate + (9Z)-octadecenoyl-CoA => 1,2-di-(9Z-octadecenoyl)-sn-glycero-3-phosphate + CoA [RHEA:37131]
  1-(6Z,9Z,12Z-octadecatrienoyl)-sn-glycero-3-phosphate + (9Z)-octadecenoyl-CoA => (6Z,9Z,12Z)-octadecatrienoyl-2-(9Z)-octadecenoyl-sn-glycero-3-phosphate + CoA [RHEA:37179]
  1-(9Z,12Z,15Z)-octadecatrienoyl-sn-glycero-3-phosphate + (9Z)-octadecenoyl-CoA => 1-(9Z,12Z,15Z)-octadecatrienoyl-2-(9Z)-octadecenoyl-sn-glycero-3-phosphate + CoA [RHEA:37139]
  1-(9Z-octadecenoyl)-sn-glycero-3-phosphate + tetradecanoyl-CoA => 1-(9Z)-octadecenoyl-2-tetradecanoyl-sn-glycero-3-phosphate + CoA [RHEA:37171]
  1-(9Z-octadecenoyl)-sn-glycero-3-phosphate + hexadecanoyl-CoA => 1-(9Z)-octadecenoyl-2-hexadecanoyl-sn-glycero-3-phosphate + CoA [RHEA:37143]
  1-(9Z-octadecenoyl)-sn-glycero-3-phosphate + octadecanoyl-CoA => 1-(9Z-octadecenoyl)-2-octadecanoyl-sn-glycero-3-phosphate + CoA [RHEA:37147]
  1-(9Z-octadecenoyl)-sn-glycero-3-phosphate + (9Z,12Z)-octadecadienoyl-CoA => 1-(9Z)-octadecenoyl-2-(9Z,12Z)-octadecadienoyl-sn-glycero-3-phosphate + CoA [RHEA:37159]
  1-(5Z,8Z,11Z,14Z-eicosatetraenoyl)-sn-glycero-3-phosphate + (9Z)-octadecenoyl-CoA => 1-(5Z,8Z,11Z,14Z)-eicosatetraenoyl-2-(9Z)-octadecenoyl-sn-glycero-3-phosphate + CoA [RHEA:37455]
  Location: Endoplasmic reticulum membrane; Multi-pass membrane protein
  Function: Converts glycerol-3-phosphate to 1-acyl-sn-glycerol-3-phosphate (lysophosphatidic acid or LPA) by incorporating an acyl moiety at the sn-1 position of the glycerol backbone. Also converts LPA into 1,2-diacyl-sn-glycerol-3-phosphate (phosphatidic acid or PA) by incorporating an acyl moiety at the sn-2 position of the glycerol backbone. Protects cells against lipotoxicity.
